Participants:
- (2E,5Z,8Z,11Z)-tetradecatetraenoyl-CoA [(2E,5Z,8Z,11Z)-tetradecatetraenoyl-CoA(4−)]: CHEBI:233796; formula C35H50N7O17P3S, charge -4; SMILES CC/C=C\C/C=C\C/C=C\C/C=C/C(=O)SCCNC(=O)CCNC(=O)[C@H](O)C(C)(C)COP(=O)([O-])OP(=O)([O-])OC[C@H]1O[C@@H](n2cnc3c(N)ncnc32)[C@H](O)[C@@H]1OP(=O)([O-])[O-]
- (3E,5Z,8Z,11Z)-tetradecatetraenoyl-CoA [(3E,5Z,8Z,11Z)-tetradecatetraenoyl-CoA(4−)]: CHEBI:233797; formula C35H50N7O17P3S, charge -4; SMILES CC/C=C\C/C=C\C/C=C\C=C\CC(=O)SCCNC(=O)CCNC(=O)[C@H](O)C(C)(C)COP(=O)([O-])OP(=O)([O-])OC[C@H]1O[C@@H](n2cnc3c(N)ncnc32)[C@H](O)[C@@H]1OP(=O)([O-])[O-]
Reaction SMILES (left to right): CC/C=C\C/C=C\C/C=C\C/C=C/C(=O)SCCNC(=O)CCNC(=O)[C@H](O)C(C)(C)COP(=O)([O-])OP(=O)([O-])OC[C@H]1O[C@@H](N2C=NC3=C2N=CN=C3N)[C@H](O)[C@@H]1OP(=O)([O-])[O-]>>CC/C=C\C/C=C\C/C=C\C=C\CC(=O)SCCNC(=O)CCNC(=O)[C@H](O)C(C)(C)COP(=O)([O-])OP(=O)([O-])OC[C@H]1O[C@@H](N2C=NC3=C2N=CN=C3N)[C@H](O)[C@@H]1OP(=O)([O-])[O-]
Status: preliminary, chemically balanced.

Enzymes curated in Swiss-Prot (3 proteins, 3 organisms):
- Homo sapiens (Human): ECI1, Enoyl-CoA delta isomerase 1, mitochondrial (P42126; physiological direction left-to-right; curator inference; PMID:26474213, PMID:7818490)
- Mus musculus (Mouse): Eci1, Enoyl-CoA delta isomerase 1, mitochondrial (P42125; physiological direction left-to-right; by similarity)
- Rattus norvegicus (Rat): Eci1, Enoyl-CoA delta isomerase 1, mitochondrial (P23965; physiological direction left-to-right; curator inference; PMID:8218206)

Literature: PMID:10760462, PMID:26474213, PMID:35951481

These participants make up RHEA:84491: (2E,5Z,8Z,11Z)-tetradecatetraenoyl-CoA = (3E,5Z,8Z,11Z)-tetradecatetraenoyl-CoA
Gene Ontology function: GO:0004165 delta(3)-delta(2)-enoyl-CoA isomerase activity
Comment: Inferred from experimental evidence in parent RHEA:45228.
Specific form of: a (3E)-enoyl-CoA = a 4-saturated (2E)-enoyl-CoA (RHEA:45228)
